Relations of Homo sapiens OR6C65 in Comparative Toxicogenomics Database, through Pathway Commons

OR6C65 is affected by benzo[a]pyrene [PMID 27901495]; benzo[e]pyrene [PMID 30157460]; bisphenol A [PMID 31601247]; maleic acid [PMID 28392987]; methapyrilene [PMID 30157460]; sodium arsenite [PMID 25879800].